Klra19 (MGI:MGI:2136936)
GO-CAM causal activity model. Organism: Mus musculus.

Annotated activities:
- Klra19 has no recorded molecular function [no data found: GO_REF:0000015]
- Klra19 has no recorded biological process [no data found: GO_REF:0000015]
Other statements:
- Klra19 (located in plasma membrane) [author statement supported by traceable reference: PMID 11290784]